Ulodesine
KEGG drug group DG01881

[Members]
* D10431  Ulodesine (USAN/INN)
* D10432  Ulodesine succinate (USAN)
